Reactions with no subsystem in Dinoroseobacter shibae (part 6 of 8)
Subsystem of Rex2013 - Genome scale metabolic model of D.shibae (iDsh827) (BioModels MODEL1308180000), a genome-scale metabolic model of Dinoroseobacter shibae. It holds 1422 reactions.

reaction | equation | compartment | EC | gene rule | PMID
R734: -no_pathway-RXN-12541-spontaneous | 2 Fe2+ + 2 oxygen → 2 Fe3+ + 2 superoxide | cytosol | - | - | -
R972: conversions-1.15.1.1-SUPEROX-DISMUT-RXN | 2 H+ + 2 superoxide → hydrogen_peroxide + oxygen | cytosol | - | - | -
R30: -boundary-Mg2+_trans | Mg2+_ex → Mg2+ | cytosol | - | - | -
R32: -boundary-N2_trans | N2_ex ⇌ N2 | cytosol | - | - | -
R48: -boundary-biotin_trans | biotin_ex → biotin | cytosol | - | - | -
R69: -boundary-nicotinate_trans | nicotinate_ex → nicotinate | cytosol | - | - | -
R73: -boundary-oxygen_trans | oxygen_ex ⇌ oxygen | cytosol | - | - | -
R82: -boundary-sulfate_trans | sulfate_ex → sulfate | cytosol | - | - | -
R1364: sulfate_reduction-2.7.7.4-SULFATE-ADENYLYLTRANS-RXN | ATP + H+ + sulfate → adenosine_5'-phosphosulfate + diphosphate | cytosol | - | - | -
R1363: sulfate_reduction-2.7.1.25-ADENYLYLSULFKIN-RXN | adenosine_5'-phosphosulfate + ATP → ADP + phosphoadenosine-5'-phosphosulfate + H+ | cytosol | - | - | -
R90: -multiple_pathways-1.1.1.35-RXN0-2044 | 3-hydroxyadipyl-CoA + NAD+ ⇌ 3-oxoadipyl-CoA + NADH + H+ | cytosol | - | - | -
R96: -multiple_pathways-1.14.-.--FLUORENE-OXYGENASE-RXN | fluorene + NADH + oxygen + H+ → 9-fluorenol + NAD+ + H2O | cytosol | - | - | -
R126: -multiple_pathways-3.7.1.--2-OH-6-OXOHEPTA-2-4-DIENOATE-HYDR-RXN | cis,cis-2-hydroxy-6-oxohepta-2,4-dienoate + H2O → acetate + 2-oxopent-4-enoate + H+ | cytosol | - | - | -
R1202: p-cumate degradation to 2-oxopent-4-enoate-3.7.1.--RXN-668 | 2-hydroxy-6-oxo-7-methyl-octa-2,4-dienoate + H2O ⇌ isobutyrate + 2-oxopent-4-enoate + H+ | cytosol | - | - | -
R130: -multiple_pathways-4.2.1.17-TIGLYLCOA-HYDROXY-RXN | 2-methyl-3-hydroxybutyryl-CoA ⇌ (E)-2-methylcrotonoyl-CoA + H2O | cytosol | - | - | -
R137: -multiple_pathways-5.3.1.27-R12-RXN | hexulose_6-phosphate → D-fructose-6-phosphate | cytosol | - | - | -
R145: -no_pathway-1.-.-.--RXN0-276 | NAD+ + S-hydroxymethylglutathione ⇌ S-formylglutathione + NADH + H+ | cytosol | - | - | -
R1052: formaldehyde oxidation-1.1.1.284-RXN-2962 NAD | S-hydroxymethylglutathione + NAD+ ⇌ S-formylglutathione + H+ + NADH | cytosol | - | - | -
R1053: formaldehyde oxidation-1.1.1.284-RXN-2962 NADP | S-hydroxymethylglutathione + NADP+ ⇌ S-formylglutathione + H+ + NADPH | cytosol | - | - | -
R1054: formaldehyde_oxidation-3.1.2.12-S-FORMYLGLUTATHIONE-HYDROLASE-RXN | S-formylglutathione + H2O → formate + glutathione + H+ | cytosol | - | - | -
R146: -no_pathway-1.-.-.--RXN0-5101 | N-ethylmaleimide + 2 H+ ⇌ N-ethylsuccinimide | cytosol | - | - | -
R152: -no_pathway-1.1.1.100-RXN-9524 | NADP+ + |3-Hydroxy-octanoyl-ACPs| ⇌ NADPH + H+ + |3-Oxo-octanoyl-ACPs| | cytosol | - | - | -
R153: -no_pathway-1.1.1.100-RXN-9528 | NADP+ + |Beta-hydroxydecanoyl-ACPs| ⇌ NADPH + H+ + |3-oxo-decanoyl-ACPs| | cytosol | - | - | -
R154: -no_pathway-1.1.1.100-RXN-9532 | NADP+ + |R-3-hydroxydodecanoyl-ACPs| ⇌ NADPH + H+ + |3-oxo-dodecanoyl-ACPs| | cytosol | - | - | -
R155: -no_pathway-1.1.1.100-RXN-9536 | NADP+ + |R-3-hydroxymyristoyl-ACPs| ⇌ NADPH + H+ + |3-oxo-myristoyl-ACPs| | cytosol | - | - | -
R156: -no_pathway-1.1.1.100-RXN-9540 | NADP+ + |R-3-Hydroxypalmitoyl-ACPs| ⇌ NADPH + H+ + |3-oxo-palmitoyl-ACPs| | cytosol | - | - | -
R191: -no_pathway-1.1.1.35-RXN-12705 | 24-hydroxy-3-oxocholest-4-en-26-oyl-CoA + NAD+ → 3,24-dioxocholest-4-en-26-oyl-CoA + NADH + H+ | cytosol | - | - | -
R192: -no_pathway-1.1.1.35-RXN-12709 | 22-hydroxy-3-oxochol-4-en-24-oyl-CoA + NAD+ → 3,22-dioxochol-4-en-24-oyl-CoA + NADH + H+ | cytosol | - | - | -
R193: -no_pathway-1.1.1.35-RXN-12750 | 3-[(3aS,4S,5R,7aS)-5-hydroxy-7a-methyl-1-oxo-octahydro-1H-inden-4-yl]-3-hydroxypropanoyl-CoA + NAD+ → 3-[(3aS,4S,5R,7aS)-5-hydroxy-7a-methyl-1-oxo-octahydro-1H-inden-4-yl]-3-oxopropanoyl-CoA + NADH + H+ | cytosol | - | - | -
R539: -no_pathway-3.1.2.--RXN-12751 | 3-[(3aS,4S,5R,7aS)-5-hydroxy-7a-methyl-1-oxo-octahydro-1H-inden-4-yl]-3-oxopropanoyl-CoA + H2O → H+ + acetyl-CoA + 3-[(3aS,4S,5R,7aS)-5-hydroxy-7a-methyl-1-oxo-octahydro-1H-indene-4-carboxylate | cytosol | - | - | -
R198: -no_pathway-1.1.1.83-1.1.1.83-RXN | (R)-malate + NAD+ → CO2 + NADH + pyruvate | cytosol | - | - | -
R199: -no_pathway-1.1.1.93-RXN-8643 | meso-tartrate + NAD+ ⇌ 2-hydroxy-3-oxosuccinate + NADH + H+ | cytosol | - | - | -
R200: -no_pathway-1.1.1.93-TARTRATE-DEHYDROGENASE-RXN | NAD+ + L-tartrate ⇌ 2-hydroxy-3-oxosuccinate + NADH + H+ | cytosol | - | - | -
R201: -no_pathway-1.1.3.15-RXN0-5364 | (S)-2-hydroxyglutarate + oxygen → 2-oxoglutarate + hydrogen_peroxide | cytosol | - | - | -
R207: -no_pathway-1.14.13.--RXN-10125 | 4-chlorophenol + NADPH + oxygen + H+ → 4-chlorocatechol + NADP+ + H2O | cytosol | - | - | -
R208: -no_pathway-1.14.13.--RXN-10127 | 2-chlorophenol + NADPH + oxygen + H+ → 3-chlorocatechol + NADP+ + H2O | cytosol | - | - | -
R209: -no_pathway-1.14.13.--RXN-10128 | 3-chlorophenol + NADPH + oxygen + H+ → 3-chlorocatechol + NADP+ + H2O | cytosol | - | - | -
R210: -no_pathway-1.14.13.--RXN-10129 | 3-chlorophenol + NADPH + oxygen + H+ → 4-chlorocatechol + NADP+ + H2O | cytosol | - | - | -
R212: -no_pathway-1.14.13.--RXN-11908 | (+)-5-epi-aristolochene + 2 NADPH + 2 oxygen + 2 H+ ⇌ capsidiol + 2 NADP+ + 2 H2O | cytosol | - | - | -
R213: -no_pathway-1.14.13.--RXN-12314 | artemisinic_aldehyde + NADPH + oxygen ⇌ artemisinate + NADP+ + H2O | cytosol | - | - | -
R215: -no_pathway-1.14.13.--RXN-12525 | (+)-alpha-santalene + NADPH + oxygen + H+ ⇌ (+)-alpha-santalol + NADP+ + H2O | cytosol | - | - | -
R216: -no_pathway-1.14.13.--RXN-12652 | pentalen-13-al + NADPH + oxygen → 1-deoxypentalenate + NADP+ + H2O | cytosol | - | - | -
R246: -no_pathway-1.14.13.--RXNMETA-12666 | 1-deoxypentalenate + NADPH + oxygen + H+ → pentalenate + NADP+ + H2O | cytosol | - | - | -
R217: -no_pathway-1.14.13.--RXN-12653 | H+ + pentalenolactone_F + NADPH + oxygen → pentalenolactone + NADP+ + 2 H2O | cytosol | - | - | -
R219: -no_pathway-1.14.13.--RXN-12658 | 11beta-hydroxy-1-deoxypentalenate + NAD+ → 1-deoxy-11-oxopentalenate + NADH + H+ | cytosol | - | - | -
R218: -no_pathway-1.14.13.--RXN-12654 | 1-deoxy-11-oxopentalenate + NADPH + oxygen + H+ → pentalenolactone_D + NADP+ + H2O | cytosol | - | - | -
R220: -no_pathway-1.14.13.--RXN-12661 | 1-deoxy-11-oxopentalenate + NADPH + oxygen + H+ → neopentalenolactone_D + NADP+ + H2O | cytosol | - | - | -
R221: -no_pathway-1.14.13.--RXN-12683 | 30-hydroxy-beta-amyrin + NADPH + oxygen + H+ ⇌ 11alpha,30-dihydroxy-beta-amyrin + NADP+ + H2O | cytosol | - | - | -
R222: -no_pathway-1.14.13.--RXN-12691 | androsta-1,4-diene-3,17-dione + NADH + oxygen + H+ → 9alpha-hydroxyandrosta-1,4-diene-3,17-dione + NAD+ + H2O | cytosol | - | - | -
R735: -no_pathway-RXN-12715-spontaneous | 9alpha-hydroxyandrosta-1,4-diene-3,17-dione → 3-hydroxy-9,10-secoandrosta-1,3,5(10)-triene-9,17-dione | cytosol | - | - | -
R225: -no_pathway-1.14.13.--RXN-12739 | 3-one-23,24-bisnorchol-1,4-dien-22-yl-CoA + NADH + oxygen + H+ ⇌ 9alpha-hydroxy-3-oxo-23,24-bisnorchol-1,4-dien-22-yl-CoA + NAD+ + H2O | cytosol | - | - | -
R226: -no_pathway-1.14.13.--RXN-12740 | 3-one-23,24-bisnorchol-4-en-22-oate + NADH + oxygen + H+ ⇌ 3-one-9-hydroxy-23,24-bisnorchol-4-en-22-oate + NAD+ + H2O | cytosol | - | - | -
R227: -no_pathway-1.14.13.--RXN-12788 | 3-oxo-24-ethyl-cholest-4-ene + NADH + oxygen + H+ → 3-oxo-24-ethyl-26-hydroxy-cholest-4-ene + NAD+ + H2O | cytosol | - | - | -
R228: -no_pathway-1.14.13.--RXN-12848 | cholest-4-en-3-one + NADH + oxygen + H+ → 3-oxocholest-4-en-26-ol + NAD+ + H2O | cytosol | - | - | -
R229: -no_pathway-1.14.13.--RXN-12879 | ent-isokaurene + NADPH + oxygen + H+ ⇌ ent-2alpha-hydroxyisokaurene + NADP+ + H2O | cytosol | - | - | -
R230: -no_pathway-1.14.13.--RXN-12883 | (-)-9beta-pimara-7,15-diene + 3 NADPH + 3 oxygen + 2 H+ ⇌ (-)-9beta-pimara-7,15-dien-19-oate + 3 NADP+ + 4 H2O | cytosol | - | - | -
R231: -no_pathway-1.14.13.--RXN-12884 | ent-cassa-12,15-diene + NADPH + oxygen + H+ ⇌ ent-11beta-hydroxycassa-12,15-diene + NADP+ + H2O | cytosol | - | - | -
R232: -no_pathway-1.14.13.--RXN-12885 | taxusin + NADPH + oxygen + H+ ⇌ 7beta-hydroxytaxusin + NADP+ + H2O | cytosol | - | - | -
R233: -no_pathway-1.14.13.--RXN-12900 | NADPH + oxygen + trimethylamine → NADP+ + trimethylamine_N-oxide + H2O | cytosol | - | - | -
R234: -no_pathway-1.14.13.--RXN-12901 | dimethylamine + NADPH + oxygen + H+ → formaldehyde + methylamine + NADP+ + H2O | cytosol | - | - | -
R236: -no_pathway-1.14.13.--RXN-12918 | 6-deoxyerythronolide_B + NADPH + oxygen + H+ → erythronolide_B + NADP+ + H2O | cytosol | - | - | -
R237: -no_pathway-1.14.13.--RXN-12925 | erythromycin_D + NADPH + oxygen + H+ → erythromycin_C + NADP+ + H2O | cytosol | - | - | -
R245: -no_pathway-1.14.13.--RXN-9908 | 3-chlorotoluene + NADH + oxygen + H+ → 3-chlorobenzyl_alcohol + NAD+ + H2O | cytosol | - | - | -
R247: -no_pathway-1.14.13.1-RXN-10079 | 5-methylsalicylate + NADH + oxygen + 2 H+ → 4-methylcatechol + CO2 + NAD+ + H2O | cytosol | - | - | -
R248: -no_pathway-1.14.13.1-RXN-9912 | 4-chlorosalicylate + NADH + oxygen + 2 H+ → CO2 + 4-chlorocatechol + NAD+ + H2O | cytosol | - | - | -
R249: -no_pathway-1.14.13.1-RXN-9914 | 5-chlorosalicylate + NADH + oxygen + 2 H+ → CO2 + 4-chlorocatechol + NAD+ + H2O | cytosol | - | - | -
R251: -no pathway-1.14.13.92-1.14.13.92-RXN NAD | phenylacetone + oxygen + H+ + NADH ⇌ benzylacetate + H2O + NAD+ | cytosol | - | - | -
R252: -no pathway-1.14.13.92-1.14.13.92-RXN NADP | phenylacetone + oxygen + H+ + NADPH ⇌ benzylacetate + H2O + NADP+ | cytosol | - | - | -
R255: -no_pathway-1.14.99.--RXN-5961 | alpha-carotene + NADPH + oxygen + H+ → zeinoxanthin + NADP+ + H2O | cytosol | - | - | -
R256: -no_pathway-1.14.99.--RXN-7883 | beta-carotene + 2 oxygen → 4,9-dimethyldodeca-2,4,6,8,10-pentaene-1,12-dial + 2 beta-ionone | cytosol | - | - | -
R261: -no_pathway-1.14.99.--RXN-7892 | 5,6-epoxy-3-hydroxy-12'-apo-beta-caroten-12'-al + oxygen ⇌ 4,9-dimethyldodeca-2,4,6,8,10-pentaene-1,12-dial + 5,6-epoxy-3-hydroxy-9-apo-beta-caroten-9-one | cytosol | - | - | -
R264: -no_pathway-1.14.99.--RXN-7895 | 3,5-dihydroxy-6,7-didehydro-12'-apo-beta-caroten-12'-al + oxygen ⇌ grasshopper_ketone + 4,9-dimethyldodeca-2,4,6,8,10-pentaene-1,12-dial | cytosol | - | - | -
R262: -no_pathway-1.14.99.--RXN-7893 | 9'-cis-neoxanthin + oxygen ⇌ 5,6-epoxy-3-hydroxy-12'-apo-beta-caroten-12'-al + grasshopper_ketone | cytosol | - | - | -
R260: -no_pathway-1.14.99.--RXN-7891 | 9-cis-violaxanthin + oxygen ⇌ 5,6-epoxy-3-hydroxy-12'-apo-beta-caroten-12'-al + 5,6-epoxy-3-hydroxy-9-apo-beta-caroten-9-one | cytosol | - | - | -
R263: -no_pathway-1.14.99.--RXN-7894 | 9'-cis-neoxanthin + oxygen ⇌ 3,5-dihydroxy-6,7-didehydro-12'-apo-beta-caroten-12'-al + 5,6-epoxy-3-hydroxy-9-apo-beta-caroten-9-one | cytosol | - | - | -
R265: -no_pathway-1.14.99.--RXN-7897 | beta-apo-8'-carotenal + oxygen ⇌ beta-ionone + 4,9,13-trimethyltetradeca-2,4,6,8,10,12-hexaene-1,14-dial | cytosol | - | - | -
R257: -no_pathway-1.14.99.--RXN-7884 | lutein + 2 oxygen → 3-hydroxy-9-apo-delta-caroten-9-one + 3-hydroxy-beta-ionone + 4,9-dimethyldodeca-2,4,6,8,10-pentaene-1,12-dial | cytosol | - | - | -
R258: -no_pathway-1.14.99.--RXN-7885 | zeaxanthin + 2 oxygen → 2 3-hydroxy-beta-ionone + 4,9-dimethyldodeca-2,4,6,8,10-pentaene-1,12-dial | cytosol | - | - | -
R259: -no_pathway-1.14.99.--RXN-7886 | violaxanthin + 2 oxygen → 4,9-dimethyldodeca-2,4,6,8,10-pentaene-1,12-dial + 2 5,6-epoxy-3-hydroxy-9-apo-beta-caroten-9-one | cytosol | - | - | -
R281: -no_pathway-1.3.1.34-DIENOYLCOAREDUCT-RXN | NADP+ + trans-Delta2-decenoyl-CoA ⇌ NADPH + H+ + trans-Delta2,_cis-Delta4-decadienoyl-CoA | cytosol | - | - | -
R283: -no_pathway-1.3.1.83-RXN-10625 | 3 NADP+ + phytyl_diphosphate ⇌ all-trans-geranyl-geranyl_diphosphate + 3 NADPH + 3 H+ | cytosol | - | - | -
R474: -no_pathway-2.5.1.--RXN-11458 | 3 isopentenyl_diphosphate + all-trans-geranyl-geranyl_diphosphate ⇌ all-trans-heptaprenyl_diphosphate + 3 diphosphate | cytosol | - | - | -
R488: -no_pathway-2.5.1.32-RXN1F-144 | 2 all-trans-geranyl-geranyl_diphosphate ⇌ all-trans-phytoene + 2 diphosphate | cytosol | - | - | -
R487: -no_pathway-2.5.1.32-RXN-12245 | prephytoene_diphosphate ⇌ all-trans-phytoene + diphosphate | cytosol | - | - | -
R919: bacteriochlorophyll a biosynthesis-bchG-RXN-8788 | bacteriochlorophyllide_a + all-trans-geranyl-geranyl_diphosphate + H+ → geranylgeranyl-bacteriochlorophyll_a + diphosphate | cytosol | - | - | -
R920: bacteriochlorophyll a biosynthesis-bchP-RXN-8789 | geranylgeranyl-bacteriochlorophyll_a + NADPH + H+ → dihydrogeranylgeranyl-bacteriochlorophyll_a + NADP+ | cytosol | - | - | -
R921: bacteriochlorophyll a biosynthesis-bchP-RXN-8790 | dihydrogeranylgeranyl-bacteriochlorophyll_a + NADPH + H+ → tetrahydrogeranylgeranyl-bacteriochlorophyll_a + NADP+ | cytosol | - | - | -
R922: bacteriochlorophyll a biosynthesis-bchP-RXN-8791 | tetrahydrogeranylgeranyl-bacteriochlorophyll_a + NADPH + H+ → bacteriochlorophyll_a + NADP+ | cytosol | - | - | -
R1127: isoprenid_biosynthesis-2.5.1.32-2.5.1.32-RXN | 2 all-trans-geranyl-geranyl_diphosphate → prephytoene_diphosphate + diphosphate | cytosol | - | - | -
R489: -no_pathway-2.5.1.32-RXNARA-8002 | prephytoene_diphosphate → 15-cis-phytoene + diphosphate | cytosol | - | - | -
R760: -no_pathway-crtI-RXN-8023 | 15-cis-phytoene + NAD+ → H+ + all-trans_phytofluene + NADH | cytosol | - | - | -
R761: -no_pathway-crtI-RXN-8024 | all-trans_phytofluene + NAD+ → H+ + all-trans-zeta-carotene + NADH | cytosol | - | - | -
R759: -no_pathway-crtI-RXN-8022 | all-trans-zeta-carotene + NAD+ → H+ + all-trans_neurosporene + NADH | cytosol | - | - | -
R648: -no_pathway-4.2.1.131-RXN-10665 | 1-hydroxyneurosporene ⇌ all-trans_neurosporene + H2O | cytosol | - | - | -
R284: -no_pathway-1.3.1.9-RXN-9635 | NAD+ + |Stearoyl-ACPs| ⇌ NADH + H+ + |Octadec-2-enoyl-ACPs| | cytosol | - | - | -
R286: -no_pathway-1.3.1.9-RXN-9658 | NAD+ + |Hexanoyl-ACPs| ⇌ NADH + H+ + |Hex-2-enoyl-ACPs| | cytosol | - | - | -
R287: -no_pathway-1.3.1.9-RXN-9659 | NAD+ + |Octanoyl-ACPs| ⇌ NADH + H+ + |2-Octenoyl-ACPs| | cytosol | - | - | -
R288: -no_pathway-1.3.1.9-RXN-9660 | NAD+ + |Decanoyl-ACPs| ⇌ NADH + H+ + |Trans-D2-decenoyl-ACPs| | cytosol | - | - | -
R1032: fatty acid elongation -- unsaturated-4.2.1.60-FABAUNSATDEHYDR-RXN | |Beta-hydroxydecanoyl-ACPs| ⇌ H2O + |Trans-D2-decenoyl-ACPs| | cytosol | - | - | -
R289: -no_pathway-1.3.1.9-RXN-9661 | NAD+ + |Dodecanoyl-ACPs| ⇌ NADH + H+ + |Dodec-2-enoyl-ACPs| | cytosol | - | - | -
R290: -no_pathway-1.3.1.9-RXN-9662 | NAD+ + |Myristoyl-ACPs| ⇌ NADH + H+ + |Tetradec-2-enoyl-ACPs| | cytosol | - | - | -
R291: -no_pathway-1.3.1.9-RXN-9663 | NAD+ + |Palmitoyl-ACPs| ⇌ NADH + H+ + |2-Hexadecenoyl-ACPs| | cytosol | - | - | -
R300: -no_pathway-1.4.3.19-RXN-8674 | N-ethylglycine + oxygen + H2O → ethylamine + glyoxylate + hydrogen_peroxide | cytosol | - | - | -
R305: -no_pathway-1.6.99.5-NADH-DEHYDROGENASE-QUINONE-RXN | menadione + NADH + H+ ⇌ menadiol + NAD+ | cytosol | - | - | -
R329: -no_pathway-2.1.1.--RXN1G-2527 | |cis-cis-D19-37-C56-2-ACPs| → |cis-D19-37-OH-38-Me-C57-1-ACPs| | cytosol | - | - | -
R330: -no_pathway-2.1.1.--RXN1G-2544 | |cis-D19-37-OH-38-Me-C57-1-ACPs| → |cis-19-CP-37-Mex-38-Me-C59-ACPs| | cytosol | - | - | -
R331: -no_pathway-2.1.1.--RXN1G-3232 | |cis-D19-37-OH-38-Me-C57-1-ACPs| → |trans-D18-37-OH-38-Me-C58-1-ACPs| | cytosol | - | - | -
R361: -no_pathway-2.1.1.79-RXN1G-3256 | |trans-D18-37-OH-38-Me-C58-1-ACPs| → |trans-18-CP-37-Mex-38-Me-C60-ACPs| | cytosol | - | - | -
R332: -no_pathway-2.1.1.--RXN1G-3613 | |cis-cis-D21-39-C58-2-ACPs| → |cis-D21-39-OH-40-Me-C59-1-ACPs| | cytosol | - | - | -
R333: -no_pathway-2.1.1.--RXN1G-3641 | |cis-D21-39-OH-40-Me-C59-1-ACPs| → |cis-21-CP-39-keto-40-Me-C60-ACPs| | cytosol | - | - | -
R334: -no_pathway-2.1.1.--RXN1G-3660 | |cis-D21-39-OH-40-Me-C59-1-ACPs| → |trans-D20-39-OH-40-Me-C60-1-ACPs| | cytosol | - | - | -
R335: -no_pathway-2.1.1.--RXN1G-3667 | |trans-D20-39-OH-40-Me-C60-1-ACPs| → |trans-20-CP-22-Me-39-keto-40-Me-C61-ACPs| | cytosol | - | - | -
R336: -no_pathway-2.1.1.--RXN1G-45 | |cis-cis-D19-31-C50-2-ACPs| → |cis-cis-19-31-dicyclopropyl-C52-ACPs| | cytosol | - | - | -
R371: -no_pathway-2.3.1.--RXN-11132 | ginsenoside_Rb1 + H2O → ginsenoside_Rd + beta-D-glucose | cytosol | - | - | -
R372: -no_pathway-2.3.1.--RXN-11139 | ginsenoside_Rd + H2O → ginsenoside_Rg3 + beta-D-glucose | cytosol | - | - | -
R376: -no_pathway-2.3.1.--RXN-12745 | 3-oxo-23,24-bisnorchol-4-en-17-ol-22-oyl-CoA → androst-4-en-3,17-dione + propanoyl-CoA | cytosol | - | - | -
R223: -no_pathway-1.14.13.--RXN-12737 | androst-4-en-3,17-dione + NADH + oxygen + H+ ⇌ 9alpha-hydroxy-androst-4-en-3,17-dione + NAD+ + H2O | cytosol | - | - | -
R384: -no_pathway-2.3.1.--RXN1G-1149 | 2 trehalose-cis-methoxy-mono-mycolate → trehalose-cis-methoxy-di-mycolate + trehalose | cytosol | - | - | -
R385: -no_pathway-2.3.1.--RXN1G-1150 | 2 trehalose-trans-methoxy-mono-mycolate → trehalose-trans-methoxy-di-mycolate + trehalose | cytosol | - | - | -
R386: -no_pathway-2.3.1.--RXN1G-1151 | 2 trehalose-cis-keto-mono-mycolate → trehalose-cis-keto-di-mycolate + trehalose | cytosol | - | - | -
R387: -no_pathway-2.3.1.--RXN1G-1152 | 2 trehalose-trans-keto-mono-mycolate → trehalose-trans-keto-di-mycolate + trehalose | cytosol | - | - | -
R448: -no_pathway-2.3.1.51-RXN0-5514 | |Saturated-2-Lysophosphatidates| + |Saturated-Fatty-Acyl-ACPs| → ACP + |2-3-4-Saturated-L-Phosphatidates| | cytosol | - | - | -
R449: -no_pathway-2.3.1.51-RXN0-6705 | 1-palmitoylglycerol_3-phosphate + |Palmitoyl-ACPs| → ACP + dipalmitoyl_phosphatidate | cytosol | - | - | -
R455: -no_pathway-2.4.1.129-RXN-11348 | 2 N-acetylmuramoyl-L-alanyl-D-isoglutaminyl-N-(beta-D-asparaginyl)-L-lysyl-D-alanine-diphosphoundecaprenyl-N-acetylglucosamine → a peptidoglycan dimer (tetrapeptide) + H+ + di-trans,octa-cis-undecaprenyl_diphosphate | cytosol | - | - | -
R456: -no_pathway-2.4.1.129-RXN-11350 | 2 N-acetylmuramoyl-L-alanyl-D-isoglutaminyl-N-(beta-D-asparaginyl)-L-lysyl-D-alanyl-D-alanine-diphosphoundecaprenyl-N-acetylglucosamine → a peptidoglycan dimer (E. faeciums) + H+ + di-trans,octa-cis-undecaprenyl_diphosphate | cytosol | - | - | -
R560: -no_pathway-3.4.16.4-RXN-11351 | 2 a peptidoglycan dimer (E. faeciums) + 3 H2O → a peptidoglycan with D,D cross-link (E. faecium) + 4 D-alanine + H+ + di-trans,octa-cis-undecaprenyl_diphosphate | cytosol | - | - | -
R464: -no_pathway-2.4.2.1-RXN-11715 | 5'-deoxy-5'-chloroadenosine + phosphate → adenine + 5-chloro-5-deoxyribose_1-phosphate | cytosol | - | - | -
R465: -no_pathway-2.4.2.1-RXN-11743 | 5'-deoxy-5'-fluoroadenosine + phosphate → adenine + 5-fluoro-5-deoxy-D-ribose-1-phosphate | cytosol | - | - | -
R467: -no_pathway-2.4.2.29-RXN0-1321 | preQ1 + |Guanine34-in-tRNA-with-GUN-anticodon| → guanine + |tRNA-with-7-aminomethyl-7-deazaguanine| | cytosol | - | - | -
R469: -no_pathway-2.5.1.--RXN-10623 | 1,4-dihydroxy-6-naphthoate + all-trans-octaprenyl_diphosphate + H+ → CO2 + demethylmenaquinol-8 + diphosphate | cytosol | - | - | -
R470: -no_pathway-2.5.1.--RXN-11018 | (2Z,6Z,10E)-tetraprenyl_diphosphate + isopentenyl_diphosphate ⇌ omega, mono-trans, poly-cis-pentaprenyl diphosphate + diphosphate | cytosol | - | - | -
R471: -no_pathway-2.5.1.--RXN-11019 | omega, mono-trans, poly-cis-pentaprenyl diphosphate + isopentenyl_diphosphate ⇌ omega, mono-trans, poly-cis-hexaprenyl diphosphate + diphosphate | cytosol | - | - | -
R472: -no_pathway-2.5.1.--RXN-11020 | omega, mono-trans, poly-cis-hexaprenyl diphosphate + isopentenyl_diphosphate ⇌ omega, mono-trans, poly-cis-heptaprenyl diphosphate + diphosphate | cytosol | - | - | -
R473: -no_pathway-2.5.1.--RXN-11021 | omega, mono-trans, poly-cis-heptaprenyl diphosphate + isopentenyl_diphosphate ⇌ omega, mono-trans, poly-cis-octaprenyl diphosphate + diphosphate | cytosol | - | - | -
R476: -no_pathway-2.5.1.--RXN-12514 | agmatine + S-adenosyl-L-methioninamine → S-methyl-5'-thioadenosine + N1-aminopropylagmatine + H+ | cytosol | - | - | -
R482: -no_pathway-2.5.1.17-COBALADENOSYLTRANS-RXN | ATP + cob(I)alamin → coenzyme_B12 + PPPi | cytosol | - | - | -
R1415: triphosphate-hydrolysis | PPPi + H2O → phosphate + diphosphate | cytosol | - | - | -
R505: -no_pathway-2.7.1.--ASCORBATE-PHOSPHORYLATION-RXN | L-ascorbate + ATP → 2-phospho-L-ascorbate + ADP + H+ | cytosol | - | - | -
R508: -no_pathway-2.7.1.--RXN-12007 | ATP + 1,2-dihydroxyethylphosphonate → ADP + 1-hydroxy-2-phosphorylethylphosphonate + H+ | cytosol | - | - | -
R509: -no_pathway-2.7.1.--RXN-12304 | (2E,6E)-farnesol + ATP → ADP + 2-trans,-6-trans-farnesyl_monophosphate + H+ | cytosol | - | - | -
R510: -no_pathway-2.7.1.--RXN-12307 | ATP + geraniol → ADP + geranyl_monophosphate + H+ | cytosol | - | - | -
R511: -no_pathway-2.7.1.--RXN-12325 | ATP + geranylgeraniol → ADP + all-trans-geranyl-geranyl_monophosphate + H+ | cytosol | - | - | -
R513: -no_pathway-2.7.1.--RXN-7182 | ATP + D-myo-inositol_(1,4,5,6)-tetrakisphosphate → ADP + D-myo-inositol_(1,2,4,5,6)-pentakisphosphate + H+ | cytosol | - | - | -
R514: -no_pathway-2.7.1.--RXN-7185 | ATP + D-myo-inositol_(1,3,4,6)-tetrakisphosphate → ADP + 1D-myo-inositol_(1,2,3,4,6)-pentakisphosphate + H+ | cytosol | - | - | -
R515: -no_pathway-2.7.1.--RXN0-382 | ATP + 1-deoxy-D-xylulose → ADP + 1-deoxy-D-xylulose_5-phosphate + H+ | cytosol | - | - | -
R516: -no_pathway-2.7.1.--RXN0-6564 | ATP + 4-hydroxy-L-threonine → 4-phospho-hydroxy-L-threonine + ADP + H+ | cytosol | - | - | -
R519: -no_pathway-2.7.7.--RXN0-5208 | 2 ATP + H+ → 5',5'''-diadenosine_tetraphosphate + diphosphate | cytosol | - | - | -
R584: -no_pathway-3.6.1.--RXN-12820 | 5',5'''-diadenosine_tetraphosphate + H2O ⇌ AMP + ATP + 2 H+ | cytosol | - | - | -
R520: -no_pathway-2.7.7.--RXN0-5209 | ADP + ATP + H+ → 5',5'''-diadenosine_triphosphate + diphosphate | cytosol | - | - | -
R522: -no_pathway-2.7.7.4-RXN-12720 | ATP + selenate → adenosine_5'-phosphoselenate + diphosphate | cytosol | - | - | -
R523: -no_pathway-2.7.7.56-RXN0-6482 | CPD0-2353 + phosphate → |Ribonucleoside-Diphosphates| + |tRNAs| | cytosol | - | - | -
R531: -no_pathway-3.1.1.24-RXN-10083 | 4-methyl-3-oxoadipate-enol-lactone + H2O → 4-methyl-3-oxoadipate + H+ | cytosol | - | - | -
R532: -no_pathway-3.1.1.29-AMINOCYL-TRNA-HYDROLASE-RXN | H2O + |N-Substituted-Aminoacyl-tRNA| → |N-Substituted-Amino-Acids| + |tRNA-Holder| | cytosol | - | - | -
R452: -no_pathway-2.3.2.6-LEUCYLTRANSFERASE-RXN | |Charged-LEU-tRNAs| + |General-Protein-Substrates| ⇌ |L-leucyl-protein| + |tRNA-Holder| | cytosol | - | - | -
R534: -no_pathway-3.1.13.5-3.1.13.5-RXN | |tRNA-precursors| ⇌ |Nucleoside-Monophosphates| + |tRNA-Holder| | cytosol | - | - | -
R952: cis-zeatin_biosynthesis-2.5.1.75-RXN0-6274 | dimethylallyl_diphosphate + |tRNA-Holder| → diphosphate + |tRNA-Containing-6Isopentenyladenosine| | cytosol | - | - | -
R535: -no_pathway-3.1.13.5-RXN0-6484 | CPD0-2353 → |Nucleoside-Monophosphates| + |tRNAs| | cytosol | - | - | -
R540: -no_pathway-3.1.2.--RXN-12781 | 3-oxo-24-(isopropanoyl)-cholest-4,24-dien-26-oyl-CoA + H2O → 3,24-dioxo-cholest-4-en-26-oate + propanoyl-CoA + 2 H+ | cytosol | - | - | -
R541: -no_pathway-3.1.2.--RXN0-5390 | 3,5-tetradecadienoyl-CoA + H2O → coenzyme_A + 3,5-tetradecadienoate + H+ | cytosol | - | - | -
R542: -no_pathway-3.1.26.5-RXN0-6480 | CPD0-2354 → |ssRNAs| + |tRNAs| | cytosol | - | - | -
R547: -no_pathway-3.2.1.--RXN-12289 | cellotetraose + H2O → 2 cellobiose | cytosol | - | - | -
R931: cellulose_degradation-3.2.1.21-RXN-10773 | cellobiose + H2O → 2 beta-D-glucose | cytosol | - | - | -
R548: -no_pathway-3.2.1.--RXN-12435 | neocarratetraose_4-O-sulfate + H2O → neocarrabiose_sulfate + neocarrabiose | cytosol | - | - | -
R549: -no_pathway-3.2.1.--RXN-12629 | beta-D-glucosaminyl-(1->4)-beta-D-glucosamine-6-phosphate + H2O → alpha-D-glucosamine-6-phosphate + alpha-D-glucosamine | cytosol | - | - | -
R550: -no_pathway-3.2.1.--RXN-12920 | glucosyl-oleandomycin + H2O → beta-D-glucose + oleandomycin | cytosol | - | - | -
R551: -no_pathway-3.2.1.--RXN0-5363 | lactose ⇌ allolactose | cytosol | - | - | -
R553: -no_pathway-3.2.1.21-RXN-9674 | lotaustralin + H2O → (2R)-2-hydroxy-2-methylbutanenitrile + beta-D-glucose | cytosol | - | - | -
R555: -no_pathway-3.2.2.--RXN-12346 | 6-amino-6-deoxyfutalosine + H2O → adenine + dehypoxanthine_futalosine | cytosol | - | - | -
R556: -no_pathway-3.2.2.--RXN0-361 | cytidine + H2O → cytosine + alpha-D-ribofuranose | cytosol | - | - | -
R1333: pyrimidine_metabolism-3.5.4.1-CYTDEAM-RXN | cytosine + H2O → ammonia + uracil | cytosol | - | - | -
R561: -no_pathway-3.5.1.--ILEDEAMINE-RXN | L-isoleucine + H2O → 2-keto-3-methyl-valerate + ammonia + 3 H+ | cytosol | - | - | -
R563: -no_pathway-3.5.1.--PYRAZIN-RXN | pyrazinamide + H2O ⇌ ammonia + H+ + pyrazinoate | cytosol | - | - | -
R564: -no_pathway-3.5.1.--RXN-12612 | formylaminopyrimidine + H2O → aminomethylpyrimidine + formate | cytosol | - | - | -
R575: -no_pathway-3.5.99.2-RXN-12613 | aminomethylpyrimidine + H2O → ammonia + hydroxymethylpyrimidine + H+ | cytosol | - | - | -
R1477: vitamin B1 metabolism-3.5.99.2-THIAMINASE-RXN | thiamin + H2O ⇌ hydroxymethylpyrimidine + H+ + 4-methyl-5-(beta-hydroxyethyl)thiazole | cytosol | - | - | -
R572: -no_pathway-3.5.1.28-RXN0-5225 | GlcNAc-1,6-anhMurNAc-L-Ala-gamma-D-Glu-DAP-D-Ala + H2O → N-acetyl-beta-D-glucosamine(anhydrous)-N-acetylmuramate + L-Ala-gamma-D-Glu-DAP-D-Ala | cytosol | - | - | -
R554: -no_pathway-3.2.1.52-RXN0-5226 | N-acetyl-beta-D-glucosamine(anhydrous)-N-acetylmuramate + H2O ⇌ 1,6-anhydro-N-acetyl-beta-muramate + N-acetyl-beta-D-glucosamine + H+ | cytosol | - | - | -
R574: -no_pathway-3.5.2.2-RXN-11217 | hydantoin + H2O ⇌ N-carbamoylglycine + H+ | cytosol | - | - | -
R576: -no_pathway-3.6.1.--RXN-10774 | 5',5'''-diadenosine_pentaphosphate + H2O ⇌ AMP + adenosine_tetraphosphate + H+ | cytosol | - | - | -
R577: -no_pathway-3.6.1.--RXN-10966 | 5',5'''-diadenosine_pentaphosphate + H2O ⇌ ADP + ATP + 2 H+ | cytosol | - | - | -
R578: -no_pathway-3.6.1.--RXN-10967 | 5',5'''-diadenosine_hexaphosphate + H2O ⇌ AMP + adenosine_pentaphosphate + H+ | cytosol | - | - | -
R581: -no_pathway-3.6.1.--RXN-12816 | 8-oxo-dGDP + H2O ⇌ 8-oxo-dGMP + phosphate + H+ | cytosol | - | - | -
R582: -no_pathway-3.6.1.--RXN-12818 | N7-methylguanosine_5'-diphosphate + H2O ⇌ N7-methylguanosine_5'-phosphate + phosphate + H+ | cytosol | - | - | -
R583: -no_pathway-3.6.1.--RXN-12819 | 5',5'''-diadenosine_hexaphosphate + H2O ⇌ 2 ATP + 2 H+ | cytosol | - | - | -
R585: -no_pathway-3.6.1.--RXN0-1602 | dITP + H2O → dIMP + diphosphate + H+ | cytosol | - | - | -
R588: -no_pathway-3.6.1.--RXN0-5073 | ITP + H2O → IDP + phosphate + H+ | cytosol | - | - | -
R589: -no_pathway-3.6.1.--RXN0-5074 | H2O + XTP → phosphate + H+ + XDP | cytosol | - | - | -
R591: -no_pathway-3.6.3.--RXN1G-137 | ATP + trehalose-mono-mycolate + H2O → ADP + trehalose-mono-mycolate_ex + phosphate + H+ | cytosol | - | - | -
R592: -no_pathway-3.6.3.--RXN1G-470 | ATP + trehalose-cis-methoxy-mono-mycolate + H2O → ADP + trehalose-cis-methoxy-mono-mycolate_ex + phosphate + H+ | cytosol | - | - | -
R593: -no_pathway-3.6.3.--RXN1G-472 | ATP + trehalose-trans-methoxy-mono-mycolate + H2O → ADP + trehalose-trans-methoxy-mono-mycolate_ex + phosphate + H+ | cytosol | - | - | -